Relations of Homo sapiens PAK1 in INOH, through Pathway Commons
Pathway Commons derived these pairs by rule from the database's reactions. Any PMIDs belong to those reactions, and may not test the pair. Where INOH names a whole class, such as kinases, every member is listed, tested or not.

PAK1 changes the state of AKT1 [PMID 13678960, 15996891, 16303314]; AKT2 [PMID 13678960, 15996891, 16303314]; AKT3 [PMID 13678960, 15996891, 16303314].
PAK1 controls phosphorylation of AKT1 [PMID 15996891, 16303314]; AKT2 [PMID 15996891, 16303314]; AKT3 [PMID 15996891, 16303314].